mRNA Editing: C to U Conversion

Organism: Homo sapiens
Source: Reactome R-HSA-72200; GO: cytidine to uridine editing (GO:0016554)

The best characterized case of C to U editing is in the intestinal apolipoprotein B transcript, where the editing event creates a premature translation stop codon and consequently leads to a shorter form of the protein. In the liver, C to U editing is important in the expression of specific isoforms of the apolipoprotein B enzyme. ApoB mRNA editing is a posttranscriptional, nuclear process that can be initiated after splicing, at the time of polyadenylation and is completed by the time pre-mRNA matures fully (reviewed by Blanc and Davidson, 2003).
This editing event is a simple hydrolytic cytidine deamination to uridine, and is carried out by the Apobec-1 enzyme, along with the Apobec-1 complementing factor, ACF. The editing of apo-B mRNA involves the site-specific deamination of (C6666 to U), which converts codon 2153 from a glutamine codon, CAA, to a premature stop codon, UAA. As ACF is distributed in a variety of tissues, and these genes contain multiple family members, it is possible that editing events in additional targets will be found.
The cis-acting regulatory elements for C to U editing include: 22 nt editing site within ApoB mRNA, 5' tripartite motif with an enhancer element adjacent to the target cytidine, a spacer element and mooring sequence both 3' to the cytidine (reviewed by Smith et al., 1997).
PMID: 12446660, 12683974, 11072063, 11092837

Part of: mRNA Editing
Child pathways:
- Formation of the Editosome

Steps:

Step 1. C4 deamination of cytidine
Inputs: Editosome for C to U editing + H2O
Outputs: C to U edited ApoB RNA:Editosome complex + NH3
Takes place in: nucleoplasm
Catalyst: APOBEC1(APOBEC2,3A,3B,3C,3H,4), cytidine deaminase activity (active unit: APOBEC1(1-236)) (EC 3.5.4.5)
Hydrolytic deamination of cytidine leads to uridine. Ammonia is presumed to be released during this reaction.
Where:
  Editosome for C to U editing = complex of Stem-looped mRNA:ACF complex, APOBEC1(APOBEC2,3A,3B,3C,3H,4)
  Stem-looped mRNA:ACF complex = complex of A1CF, Stem-looped mRNA
  APOBEC1(APOBEC2,3A,3B,3C,3H,4) = any of APOBEC1(1-236), APOBEC2, APOBEC3A, APOBEC3B, APOBEC3C, APOBEC3H, APOBEC4
  C to U edited ApoB RNA:Editosome complex = complex of A1CF, C to U edited ApoB RNA, APOBEC1(APOBEC2,3A,3B,3C,3H,4)
PMID: 11718896, 8208612
Follows, from another pathway: Binding of APOBEC-1 to form editosome (in Formation of the Editosome)

Participating genes (sub-pathways included) (8): A1CF, APOBEC1, APOBEC2, APOBEC3A, APOBEC3B, APOBEC3C, APOBEC3H, APOBEC4